The AhR in modulating adaptive immune responses
Addressing Immune Response Dysfunction in an Integrated Approach for Testing and Assessment for Non-Genotoxic Carcinogens in Humans: A Targeted Analysis. Annamaria Colacci, et al. Int J Mol Sci. 2025 Jul;26(13). PMC12249970, F4

Role of the AhR in modulating adaptive immune responses. This figure illustrates how the activation of the AhR by chemical ligands can influence the differentiation of CD4-positive T cells (CD4+ T cells) into T helper 17 cells (Th17) or regulatory T cells (Treg). Through its interaction with different cytokine environments, AhR modulates the expression of key transcription factors: RAR-related orphan receptor gamma T (RORγT), promoting interleukin-17 (IL-17) production and pro-inflammatory responses, or Forkhead box P3 (Foxp3), promoting interleukin-10 (IL-10) and transforming growth factor-beta (TGF-β) production and immunosuppressive functions. These pathways impact tissue responses, including chemokine production, neutrophil recruitment, and the suppression of T cell activity, highlighting AhR’s critical role in immune homeostasis and cancer-related immune dysregulation

Candidate Homo sapiens genes, from OCR of the figure and alias matching: AHR, AIP, STAT3, FOXP3, CD4
